peptidoglycan biosynthesis V (β-lactam resistance)

Organisms with evidence: Mycobacterium tuberculosis H37Rv, Staphylococcus aureus, Escherichia coli str. K-12 substr. MG1655, Staphylococcus haemolyticus, Thermotoga maritima, Enterococcus faecium
Source: MetaCyc
The source copy stores no step order; order and directions below are inferred from shared metabolites.

Reactions in order:
1. UDP-N-acetyl-α-D-glucosamine + phosphoenolpyruvate => UDP-N-acetyl-α-D-glucosamine-enolpyruvate + phosphate (EC 2.5.1.7; UDPNACETYLGLUCOSAMENOLPYRTRANS-RXN)
   enzyme: UDP-N-acetylglucosamine enolpyruvyl transferase [Mycobacterium tuberculosis], encoded by murA (Rv1315)
   enzyme: UDP-N-acetylglucosamine 1-carboxyvinyltransferase [Staphylococcus aureus], encoded by murZ (SA1926), murA (SA1902); inhibited by fosfomycin
   enzyme: UDP-N-acetylglucosamine 1-carboxyvinyltransferase [Escherichia coli], encoded by murA (b3189); inhibited by fosfomycin (irreversible), bromoacetate (irreversible), UDP-N-acetyl-α-D-muramate (competitive), UDP-N-acetyl-α-D-glucosamine 3'-phosphate; located in cytosol
2. H+ + NADPH + UDP-N-acetyl-α-D-glucosamine-enolpyruvate => NADP+ + UDP-N-acetyl-α-D-muramate (EC 1.3.1.98; UDPNACETYLMURAMATEDEHYDROG-RXN)
   enzyme: UDP-N-acetylenolpyruvoylglucosamine reductase [Escherichia coli], encoded by murB (b3972); cofactors: FAD; activated by K+, ammonium; located in cytosol
   enzyme: UDP-N-acetylenolpyruvoylglucosamine reductase [Staphylococcus aureus], encoded by murB (P61431); cofactors: FAD; located in cytosol
   enzyme: UDP-N-acetylenolpyruvylglucosamine reductase [Mycobacterium tuberculosis], encoded by murB (B5AFK3)
3. L-alanine + UDP-N-acetyl-α-D-muramate + ATP => H+ + UDP-N-acetyl-α-D-muramoyl-L-alanine + phosphate + ADP (EC 6.3.2.8; UDP-NACMUR-ALA-LIG-RXN)
   enzyme: UDP-N-acetylmuramoyl--L-alanine ligase [Staphylococcus aureus], encoded by murC (O31211)
   enzyme: UDP-N-acetylmuramate--L-alanine ligase [Mycobacterium tuberculosis], encoded by murC (Rv2152c)
   enzyme: UDP-N-acetylmuramate—L-alanine ligase [Escherichia coli], encoded by murC (b0091); cofactors: Mn2+, Mg2+; inhibited by 3-chloro-L-alanine, β-fluoro-L-alanine, 3-nitrilo-L-alanine; located in cytosol
4. L-glutamate <=> D-glutamate (EC 5.1.1.3; GLUTRACE-RXN)
   enzyme: glutamate racemase [Staphylococcus haemolyticus], encoded by murI (P52974)
   enzyme: glutamate racemase [Mycobacterium tuberculosis], encoded by murI (Rv1338); inhibited by 3-chloro-D-alanine
   enzyme: glutamate racemase [Escherichia coli], encoded by murI (b3967); activated by UDP-N-acetyl-α-D-muramoyl-L-alanine
5. UDP-N-acetyl-α-D-muramoyl-L-alanine + D-glutamate + ATP => UDP-N-acetyl-α-D-muramoyl-L-alanyl-D-glutamate + phosphate + ADP + H+ (EC 6.3.2.9; UDP-NACMURALA-GLU-LIG-RXN)
   enzyme: UDP-N-acetylmuramoylalanine--D-glutamate ligase [Staphylococcus aureus], encoded by murD (P0A091); activated by Mg2+ (allosteric), Co2+ (allosteric), Mn2+ (allosteric); located in cytosol
   enzyme: UDP-N-acetylmuramoyl-L-alanine—D-glutamate ligase [Escherichia coli], encoded by murD (b0088); cofactors: K+, Mg2+; inhibited by UDP-N-acetyl-α-D-muramoyl-L-alanyl-D-glutamate, dihydrouridine-diphosphate-N-acetylmuramoyl-L-alanyl-D-glutamate, phosphate; located in cytosol
   enzyme: UDP-N-acetylmuramoylalanine--D-glutamate ligase [Mycobacterium tuberculosis], encoded by murD (Rv2155c)
   follows step 3
6. UDP-N-acetyl-α-D-muramoyl-L-alanyl-D-glutamate + L-lysine + ATP => H+ + phosphate + UDP-N-acetyl-α-D-muramoyl-L-alanyl-γ-D-glutamyl-L-lysine + ADP (EC 6.3.2.7; 6.3.2.7-RXN)
   enzyme: UDP-N-acetylmuramoyl-L-alanyl-D-glutamate--L-lysine ligase [Thermotoga maritima], encoded by murE (TM_0237)
   enzyme: UDP-N-acetylmuramoyl-L-alanyl-D-glutamate--lysine ligase [Staphylococcus aureus], encoded by murE (SACOL1023); located in cytosol
7. UDP-N-acetyl-α-D-muramoyl-L-alanyl-γ-D-glutamyl-L-lysine + D-alanyl-D-alanine + ATP => H+ + UDP-N-acetyl-α-D-muramoyl-L-alanyl-γ-D-glutamyl-L-lysyl-D-alanyl-D-alanine + phosphate + ADP (EC 6.3.2.10; 6.3.2.10-RXN)
   enzyme: UDP-N-acetylmuramoyl-tripeptide--D-alanyl-D-alanine ligase [Staphylococcus aureus], encoded by murF (SAOUHSC_02317); located in cytosol
   follows step 16
8. UDP-N-acetyl-α-D-muramoyl-L-alanyl-γ-D-glutamyl-L-lysyl-D-alanyl-D-alanine + H2O => UDP-N-acetyl-α-D-muramoyl-L-alanyl-γ-D-glutamyl-L-lysyl-D-alanine + D-alanine (EC 3.4.17.14; 3.4.17.14-RXN)
   enzyme: D-alanyl-D-alanine carboxypeptidase [Enterococcus faecium], encoded by ddcY (A0A0M2AIG6); cofactors: Zn2+
9. UDP-N-acetyl-α-D-muramoyl-L-alanyl-γ-D-glutamyl-L-lysyl-D-alanine + di-trans,octa-cis-undecaprenyl phosphate => undecaprenyl-diphospho-N-acetylmuramoyl-L-alanyl-γ-D-glutamyl-L-lysyl- D-alanine + UMP (EC 2.7.8.13; RXN-11347)
   no enzyme is linked to this step in the database
10. undecaprenyl-diphospho-N-acetylmuramoyl-L-alanyl-γ-D-glutamyl-L-lysyl- D-alanine + UDP-N-acetyl-α-D-glucosamine => H+ + ditrans,octacis-undecaprenyldiphospho-N-acetyl-(N-acetylglucosaminyl)muramoyl-L-alanyl-γ-D-glutamyl-L-lysyl-D-alanine + UDP (EC 2.4.1.227; RXN-11346)
   no enzyme is linked to this step in the database
11. ditrans,octacis-undecaprenyldiphospho-N-acetyl-(N-acetylglucosaminyl)muramoyl-L-alanyl-γ-D-glutamyl-L-lysyl-D-alanine + ammonium => ditrans,octacis-undecaprenyldiphospho-N-acetyl-(N-acetylglucosaminyl)muramoyl-L-alanyl-γ-D-isoglutaminyl-L-lysyl-D-alanine + H2O (RXN-11345)
   no enzyme is linked to this step in the database
12. ditrans,octacis-undecaprenyldiphospho-N-acetyl-(N-acetylglucosaminyl)muramoyl-L-alanyl-γ-D-isoglutaminyl-L-lysyl-D-alanine + D-aspartate + ATP => ditrans,octacis-undecaprenyldiphospho-N-acetyl-(N-acetylglucosaminyl)muramoyl-L-alanyl-γ-D-isoglutaminyl-N-(β-D-asparatyl)-L-lysyl-D-alanine + ADP + phosphate + H+ (EC 6.3.1.12; RXN-11344)
   no enzyme is linked to this step in the database
13. ditrans,octacis-undecaprenyldiphospho-N-acetyl-(N-acetylglucosaminyl)muramoyl-L-alanyl-γ-D-isoglutaminyl-N-(β-D-asparatyl)-L-lysyl-D-alanine + ammonium => ditrans,octacis-undecaprenyldiphospho-N-acetyl-(N-acetylglucosaminyl)muramoyl-L-alanyl-γ-D-isoglutaminyl-N-(β-D-asparaginyl)-L-lysyl-D-alanine + H2O (RXN-11343)
   no enzyme is linked to this step in the database
14. a nascent peptidoglycan (E. faecium, tetrapeptide) + ditrans,octacis-undecaprenyldiphospho-N-acetyl-(N-acetylglucosaminyl)muramoyl-L-alanyl-γ-D-isoglutaminyl-N-(β-D-asparaginyl)-L-lysyl-D-alanine => a nascent peptidoglycan (E. faecium, tetrapeptide) + di-trans,octa-cis-undecaprenyl diphosphate (EC 2.4.1.129; RXN-22556)
   no enzyme is linked to this step in the database
15. a nascent peptidoglycan (E. faecium, tetrapeptide) + a peptidoglycan internal segment (E. faecium, tetrapeptide) + H+ => a peptidoglycan tetramer with an L,D cross-link (Enterococcus faecium) + D-alanine (EC 3.4.16.-; RXN-11349)
   enzyme: peptidoglycan L,D-transpeptidase [Enterococcus faecium], encoded by ldt; located in plasma membrane (sensu Gram-positive Bacteria)
16. 2 D-alanine + ATP => H+ + D-alanyl-D-alanine + phosphate + ADP (EC 6.3.2.4; DALADALALIG-RXN)
   enzyme: D-alanine—D-alanine ligase [Escherichia coli], encoded by ddlB (b0092); inhibited by D-cycloserine (competitive), D-cycloserine phosphate, an aminoalkylphosphinate, D-alanyl-D-alanine (noncompetitive); located in cytosol
   enzyme: D-alanine:D-alanine ligase [Staphylococcus aureus], encoded by ddl (SACOL2074); inhibited by D-cycloserine (competitive)
   enzyme: D-alanine--D-alanine ligase [Mycobacterium tuberculosis], encoded by ddl (Rv2981c); activated by K+; inhibited by D-cycloserine (competitive)
   enzyme: D-alanine—D-alanine ligase [Escherichia coli], encoded by ddlA (b0381); inhibited by D-cycloserine (competitive), D-alanyl-D-alanine (noncompetitive), an aminoalkylphosphinate; located in cytosol
   follows step 8
17. 2 ditrans,octacis-undecaprenyldiphospho-N-acetyl-(N-acetylglucosaminyl)muramoyl-L-alanyl-γ-D-isoglutaminyl-N-(β-D-asparaginyl)-L-lysyl-D-alanine => H+ + a peptidoglycan dimer (E. faecium, tetrapeptide) + di-trans,octa-cis-undecaprenyl diphosphate (EC 2.4.1.129; RXN-11348)
   no enzyme is linked to this step in the database
   follows step 13

Genes (13): murA, murZ, murB, murC, murI, murD, murE, murF, ddcY, ldt, ddlB, ddl, ddlA

Identifier: PWY-6470
Synonyms: peptidoglycan biosynthesis V (β-lactam resistance); penicillin resistance; β-lactam resistance
Pathway class: Antibiotic Resistance; Peptidoglycan Biosynthesis
Sub-pathways: UDP-N-acetylmuramoyl-pentapeptide biosynthesis II (lysine-containing)
Linked pathways: D-alanine -> L-alanine biosynthesis I; L-glutamate -> ammonia assimilation cycle III; L-alanine -> L-alanine biosynthesis I; UDP-N-acetyl-α-D-glucosamine -> UDP-N-acetyl-D-glucosamine biosynthesis I
Expected taxonomic range: Actinobacteria; Bacillota
Key reactions: peptidoglycan L,D-transpeptidase; D-alanyl-D-alanine carboxypeptidase; glutamate racemase; UDP-N-acetylmuramoyl-L-alanyl-D-glutamate--lysine ligase
